A model of how oncogenic network influences cancer treatment outcome
NF-κB in Cellular Senescence and Cancer Treatment. Hua Jing, et al. Mol Cells. 2014 Mar 31;37(3):189-195. PMC3969038, F2

A model of how oncogenic network influences cancer treatment outcome. How two oncogenic moieties (NF-κB and bcl2) are connected in a network at diagnosis - a linear pathway in which NF-κB drives bcl2 expression reminiscent of ABC DLBCL, or in independent parallel pathways reminiscent of GCB DLBCL - influences the cellular outcome and sensitivity to treatment using conventional chemotherapy and/or novel NF-κB inhibitor.
